# lorlatinib
Type: synthetic organic, approved drug

Targets:
- ALK receptor tyrosine kinase [ALK] (inhibitor, inhibition; pKi 9.1; human; PMID 24819116)
- c-ros oncogene 1, receptor tyrosine kinase [ROS1] (inhibitor, inhibition; pKi 11.3; human)
- FES proto-oncogene, tyrosine kinase [FES] (inhibitor, inhibition; pIC50 8.2; human; PMID 24819116)